EC 3.4.21.4: trypsin (BRENDA) (part 16 of 19)
Reaction: preferential cleavage: Arg-/-, Lys-/-

pH optimum:
- 10.5; Diatraea saccharalis, Manduca sexta [Lopes 2006, Muhlia-Almazan 2008]
- 10.5 (a highly alkaline trypsin from the Grey trigger fish); Balistes capriscus [Jellouli 2009]
- 7; Sus scrofa [Ladisch 1992]
- 7 (hydrolysis of tosyl-Arg methyl ester, enzyme immobilized on DEAE-Sephadex A-50 KT); Cambarus affinis [Kleine 1976]
- 7-8; Astacus astacus [Muhlia-Almazan 2008]
- 7-8 (hydrolysis of casein); Bos taurus [Rick 1974]
- 7-9.5; Rhyzopertha dominica [Muhlia-Almazan 2008]
- 7.5 (protease activity assay at); Homo sapiens [De 2010]
- 7.5-10 (at 25°C); Oncorhynchus tshawytscha [Kurtovic 2006]
- 7.5-11.5 (with substrate N-benzoyl-DL-arginine 4-nitroanilide); Colossoma macropomum [Marcuschi 2010]
- 7.5-9.5; Sus scrofa, Saccharopolyspora erythraea [Kiser 2009]
- 7.6; Cirrhinus mrigala [Khangembam 2015]
- 7.6 (assay at); Homo sapiens, Bos taurus [Fang 2010a, Fang 2010b]
- 7.8 (assay at); Bos taurus [Qi 2010]
- 7.8 (esterase activity assay at); Homo sapiens [De 2010]
- 7.9 (isoforms T1, T2); Silurus glanis [Ulitina 2005]
- 8; Gadus morhua, Patiria pectinifera, Sardinops caeruleus, Sardinops melanostictus, Pleurogrammus azonus, Zabrotes subfasciatus, Asterias amurensis, Cancer pagurus, Triops sp., Sepia officinalis, Gadus macrocephalus, Eleginus gracilis, Bos taurus [Asgeirsson 1989, Kishimura 2002, Castillo-Yanez 2005, Kishimura 2006, Magalhaes 2007, Muhlia-Almazan 2008, Stefansson 2010, Balti 2009, Fuchise 2009, Lacerda 2014]
- 8 (around pH 8.0); Gadus chalcogrammus [Kishimura 2007]
- 8 (assay at); Spodoptera frugiperda, Ephestia kuehniella, Diatraea saccharalis, Anticarsia gemmatalis, Sitotroga cerealella, Corcyra cephalonica, Homo sapiens, Diplodus puntazzo, Streptomyces griseus, Streptomyces omiyaensis [Macedo 2010, Wu 2010, Kamaci 2010, Avanzo 2009, Uesugi 2011]
- 8-10; Epinephelus coioides [Liu 2011]
- 8-10 (the optimum pH for digestion with immobilized trypsin on porous polymer monoliths is in a pH range 8-10 and comparable with that found for its soluble counterpart); Bos taurus [Krenkova 2009]
- 8-8.3; Penaeus japonicus [Muhlia-Almazan 2008]
- 8-9; Sus scrofa [Jeohn 1995]
- 8.1 (assay at); Bos taurus [Pereira 2009]
- 8.1 (hydrolysis of Nalpha-toluolsulfonyl-L-Arg methyl ester); Bos taurus [Rick 1974]
- 8.2; Sitophilus zeamais [Silva 2010]
- 8.2 (assay at); Bos taurus, Homo sapiens, Sus scrofa [Guerrero-Beltran 2009, Torbica 2010, Hashemi 2010, Prasad 2010, Kim 2010]
- 8.3; Sus scrofa [Ladisch 1992]
- 8.3 (assay at); Bos taurus [Wati 2010]
- 8.5; Thunnus tonggol, Thunnus albacares, Musca domestica, Oncorhynchus masou, Lutjanus vitta, Albatrossia pectoralis, Mustelus mustelus [Klomklao 2006a, Klomklao 2006b, Lopes 2006, Muhlia-Almazan 2008, Kanno 2009, Khantaphant 2010, Klomklao 2009, Bougatef 2010]
- 8.5 (assay at); Lutzomyia longipalpis, Gadus morhua [SantAnna 2009, Fuchise 2010]
- 8.5 (hydrolysis of tosyl-Arg methyl ester, free enzyme); Cambarus affinis [Kleine 1976]
- 8.5-10.5; Sesamia nonagrioides [Muhlia-Almazan 2008]
- 8.6 (recombinant enzyme from Zea may); Bos taurus [Woodard 2003]
- 8.7 (native bovine trypsin); Bos taurus [Woodard 2003]
- 8.8 (autodigestion assay at); Homo sapiens [De 2010]
- 8.8 (isoform T3); Silurus glanis [Ulitina 2005]
- 9; Sarda sarda, Channa argus, Oreochromis niloticus, Scomberomorus sierra [Klomklao 2007, Zhou 2012, Unajak 2012, Valdez-Melchor 2013]
- 9 (hydrolysis of tosyl-Arg methyl ester, enzyme immobilized on porous glass with isothiocyanate propyl groups); Cambarus affinis [Kleine 1976]
- 9 (substrate N-benzoyl-DL-arginine 4-nitroanilide); Boops boops [Barkia 2009]
- 9 (trypsin A and trypsin B); Lateolabrax japonicus [Cai 2011]
- 9 (trypsin isozymes A, B and C); Sardinella aurita [Ben Khaled 2011]
- 9 (with substrate N-benzyloxycarbonyl-Phe-Arg-7-amido-4-methylcoumarin); Colossoma macropomum [Marcuschi 2010]
- 9-10; Euphausia pacifica, Rhynchophorus ferrugineus [Wu 2008, Muhlia-Almazan 2008]
- 9.5; Pterygoplichthys disjunctivus [Villalba-Villalba 2013]
- 9.5 (hydrolysis of tosyl-Arg methyl ester, enzyme immobilized on Sepharose 4B-KT); Cambarus affinis [Kleine 1976]
- 9.5 (isoform aT-I and aT-II); Engraulis japonicus [Ahsan 2001]

pH range:
- 4 (inactive below); Oncorhynchus tshawytscha [Kurtovic 2006]
- 4-10 (assay range); Sitophilus zeamais [Silva 2010]
- 4-12 (profile, overview); Mustelus mustelus [Bougatef 2010]
- 5-10 (activity range, 20% of maximal activity at pH 5.0 and pH 10.0, profile, overview); Albatrossia pectoralis [Klomklao 2009]
- 5-10 (activity range, profile, overview); Sepia officinalis [Balti 2009]
- 5-11 (activity range, profile, overview); Lutjanus vitta [Khantaphant 2010]
- 5-12 (activity range of trypsin isozymes A, B and C, 10-20% of maximal activity at pH 5.0 and pH 12.0, profiles, overview); Sardinella aurita [Ben Khaled 2011]
- 5-9 (enhanced green fluorescent protein-T1 can be cleaved by trypsin under buffer conditions from pH 5 to pH 9); Homo sapiens [Chen 2009]
- 6-10; Saccharopolyspora erythraea [Kiser 2009]
- 6-11; Euphausia pacifica, Oreochromis niloticus [Wu 2008, Unajak 2012]
- 6-11 (activity range, 38.3% of maximal activity at pH 11.0); Boops boops [Barkia 2009]
- 6-8 (isoforms A, B, C, more than 80% of maximum activity within this range); Penaeus vannamei [Sainz 2004]
- 6-9 (pH 6.0: about 35% of maximal activity, pH 9.0: about 70% of maximal activity); Patiria pectinifera [Kishimura 2002]
- 6.5-10; Sus scrofa [Kiser 2009]
- 6.5-8.5 (pH 6.5: about 50% of maximal activity, pH 8.5: about 80% of maximal activity); Gadus morhua [Asgeirsson 1989]
- 6.9-10.2 (pH 6.9: about 35% of maximal activity, pH 10.2: about 40-50% of maximal activity, native and recombinant enzyme); Bos taurus [Woodard 2003]
- 7-10; Daphnia magna [von Elert 2004]
- 7-12 (pH 7.0: about 65% of maximal activity, pH 12: about 90% of maximal activity, isoenzyme aT-I. pH 7.0: about 75% of maximal activity, pH 12: about 80% of maximal activity, isoenzyme aT-II); Engraulis japonicus [Ahsan 2001]
- 7-9; Zabrotes subfasciatus, Thunnus albacares [Magalhaes 2007, Klomklao 2006b]
- 7-9 (activity range); Oncorhynchus masou [Kanno 2009]
- 7-9 (high activity within this range); Gadus macrocephalus, Eleginus gracilis [Fuchise 2009]
- 7-9.2; Cirrhinus mrigala [Khangembam 2015]
- 7.5-9.5; Channa argus [Zhou 2012]
- 8-12 (activity at pH 9.0, pH 11.5, and pH 12.0 is 86.5%, 92.6% and 52.4% of maximal activity at pH 10.5, respectively, profile, overview); Balistes capriscus [Jellouli 2009]

Temperature optimum:
- Atlantic cod trypsin I is a highly cold-adapted enzyme; Gadus morhua [Stefansson 2010]
- peptide synthesis; Gadus morhua [Fuchise 2010]
- 22 °C (assay at room temperature); Homo sapiens, Lutzomyia longipalpis [Wu 2010, SantAnna 2009]
- 25 °C; Sitophilus zeamais [Silva 2010]
- 25 °C (4.5 min at 25°C is sufficient for the digestion with immobilized enzyme reactor on porous polymer monoliths); Bos taurus [Krenkova 2009]
- 25 °C (assay at); Sus scrofa, Gadus morhua, Bos taurus, Diplodus puntazzo [Noguchi 2009, Stefansson 2010, Qi 2010, Kamaci 2010]
- 37 °C (assay at); Spodoptera frugiperda, Ephestia kuehniella, Diatraea saccharalis, Anticarsia gemmatalis, Sitotroga cerealella, Corcyra cephalonica, Homo sapiens, Bos taurus, Sus scrofa, Streptomyces griseus, Streptomyces omiyaensis, Lutjanus guttatus [Macedo 2010, Fang 2010a, Guerrero-Beltran 2009, Torbica 2010, Fang 2010b, Pereira 2009, Hashemi 2010, Wati 2010, Avanzo 2009, Prasad 2010, Kim 2010, Uesugi 2011, Galaviz 2012, De 2010]
- 37 °C (digestion with trypsin in solution requires a temperature of 37°C and 24 h); Bos taurus [Krenkova 2009]
- 40 °C; Balistes capriscus, Channa argus, Pterygoplichthys disjunctivus [Jellouli 2009, Zhou 2012, Villalba-Villalba 2013]
- 40 °C (trypsin A and trypsin B); Lateolabrax japonicus [Cai 2011]
- 40-50 °C; Euphausia pacifica [Wu 2008]
- 45 °C; Albatrossia pectoralis [Klomklao 2009]
- 45 °C (native enzyme); Bos taurus [Venkatesh 1998]
- 50 °C; Sardinops caeruleus, Pleurogrammus azonus, Gadus macrocephalus, Eleginus gracilis, Mustelus mustelus, Epinephelus coioides [Castillo-Yanez 2005, Kishimura 2006, Fuchise 2009, Bougatef 2010, Liu 2011]
- 50 °C (around 50°C); Gadus chalcogrammus [Kishimura 2007]
- 50 °C (trypsin isozyme B); Sardinella aurita [Ben Khaled 2011]
- 50 °C (with substrate N-benzyloxycarbonyl-Phe-Arg-7-amido-4-methylcoumarin); Colossoma macropomum [Marcuschi 2010]
- 55 °C; Patiria pectinifera [Kishimura 2002]
- 55 °C (enzyme modified with sucrose); Bos taurus [Venkatesh 1998]
- 55 °C (substrate N-benzoyl-DL-arginine 4-nitroanilide); Boops boops [Barkia 2009]
- 55 °C (trypsin A); Thunnus albacares [Klomklao 2006b]
- 55 °C (trypsin isozymes A and C); Sardinella aurita [Ben Khaled 2011]
- 55-60 °C; Oreochromis niloticus [Unajak 2012]
- 6 °C; Sus scrofa [Ladisch 1992]
- 60 °C; Oncorhynchus tshawytscha, Sardinops melanostictus, Oncorhynchus masou, Lutjanus vitta, Scomberomorus sierra [Kurtovic 2006, Kishimura 2006, Kanno 2009, Khantaphant 2010, Valdez-Melchor 2013]
- 60 °C (enzyme modified with monomeric glutaraldehyde); Bos taurus [Venkatesh 1998]
- 60 °C (isoform aT-I and aT-II); Engraulis japonicus [Ahsan 2001]
- 60 °C (isoforms A,B and C); Penaeus vannamei [Sainz 2004]
- 65 °C; Thunnus tonggol, Sarda sarda [Klomklao 2006a, Klomklao 2007]
- 65 °C (trypsin B); Thunnus albacares [Klomklao 2006b]
- 68 °C (enzyme modified with polymeric glutaraldehyde); Bos taurus [Venkatesh 1998]
- 70 °C; Sepia officinalis [Balti 2009]
- 70 °C (with substrate N-benzoyl-DL-arginine 4-nitroanilide); Colossoma macropomum [Marcuschi 2010]
- 74-76 °C (enzyme modified with oxidized sucrose polymers); Bos taurus [Venkatesh 1998]

Temperature range:
- 10-20 °C (less than 20% of maximum activity, isoforms A,B, and C); Penaeus vannamei [Sainz 2004]
- 10-50 °C; Cirrhinus mrigala [Khangembam 2015]
- 10-65 °C (80% of maximal activitx at 20°C, maximal activity at 40°C, 50% at 55°C, profile, overview); Balistes capriscus [Jellouli 2009]
- 10-65 °C (assay range); Sitophilus zeamais [Silva 2010]
- 10-70 °C; Euphausia pacifica [Wu 2008]
- 20-40 °C (optimal activity at 40°C, 40% of maximal activity at 20°C); Lateolabrax japonicus [Cai 2011]
- 20-60 °C (activity range, 20-25% of maximal activity at 20°C and 60°C, profile, overview); Albatrossia pectoralis [Klomklao 2009]
- 20-60 °C (profile, overview, inactivation at 70°C); Mustelus mustelus [Bougatef 2010]
- 20-70 °C (40% of maximal activity at 20°C, 30% at 70°C); Epinephelus coioides [Liu 2011]
- 20-70 °C (activity range); Oncorhynchus masou, Gadus macrocephalus, Eleginus gracilis [Kanno 2009, Fuchise 2009]
- 20-80 °C (activity range of trypsin isozymes A, B and C, 20% of maximal activity at 20°C and 80°C, profiles, overview); Sardinella aurita [Ben Khaled 2011]
- 20-85 °C (activity range, profile, overview); Sepia officinalis [Balti 2009]
- 25-70 °C (activity range, profile, overview); Lutjanus vitta [Khantaphant 2010]
- 40-60 °C (40°C: 40% of maximal activity, 60°C: about 90% of maximal activity); Patiria pectinifera [Kishimura 2002]
- 40-60 °C (50% of maximal activity at 40°C and 60°C, inactive at 70°C); Boops boops [Barkia 2009]
- 40-65 °C (40°C: about 30% of maximal activity, 65°C: about 90% of maximal activity, isoenzyme aT-I. 40°C: about 30% of maximal activity, 65°C: about 70% of maximal activity, isoenzyme aT-II); Engraulis japonicus [Ahsan 2001]
- 60 °C (above, sharp decrease in activity, isoforms A,B, and C); Penaeus vannamei [Sainz 2004]

pI:
- the major bands for HzTrypsin-C focus around pI 9, the minor band for HzTrypsin-C focuses around pI 7. HzTrypsin-S has threee major species and a minor band in the 9-10 area. Although HzTyrpsin-S focuses at three different isoelectric points, it appears to relate to a single trypsin gene; Helicoverpa zea [Volpicella 2003]
- 3 (isoelectric focusing, isoform B); Penaeus vannamei [Sainz 2004]
- 3.5 (isoelectric focusing, isoform A); Penaeus vannamei [Sainz 2004]
- 4.3 (TLE II, isoelectric focusing); Euphausia pacifica [Wu 2008]
- 4.4 (isoform T1); Silurus glanis [Ulitina 2005]
- 4.4 (isozyme TryIII, calculated from amino acid sequence); Cancer pagurus [Hehemann 2008]
- 4.5 (TLE I, isoelectric focusing); Euphausia pacifica [Wu 2008]
- 4.5 (isoelectric focusing, isoform C); Penaeus vannamei [Sainz 2004]
- 5 (isoelectric focusing); Sardinops caeruleus [Castillo-Yanez 2005]
- 5.4 (isozyme ST-2, isoelectric focusing); Oncorhynchus keta [Toyota 2007]
- 5.5 (sequence calculation); Boreogadus saida [Kanno 2011b]
- 5.6 (isoform T2); Silurus glanis [Ulitina 2005]
- 5.6 (isozyme ST-3, isoelectric focusing); Oncorhynchus keta [Toyota 2007]
- 5.6 (sequence calculation); Gadus chalcogrammus [Kanno 2011b]
- 5.8 (isozyme ST-1, isoelectric focusing); Oncorhynchus keta [Toyota 2007]
- 6.8 (isoelectric focusing); Streptomyces griseus [Stosova 2008]
- 6.9 (isoform T3); Silurus glanis [Ulitina 2005]

pH stability:
- significant stabilization in the neutral and alkaline range by 15 mM Ca2+; Streptomyces griseus [Olafson 1975]
- 1 (0°C, 12 h, 20% loss of activity); Streptomyces griseus [Olafson 1975]
- 10 (20% loss of activity after 12 h at 0°C, complete loss of activity after 25 min at 30°C); Streptomyces griseus [Olafson 1975]
- 10 (30 min, 5°C, 15% loss of activity); Gadus morhua [Asgeirsson 1989]
- 11 (marked loss in stability above); Sardinops caeruleus [Castillo-Yanez 2005]
- 11 (purified enzyme, 66.25% of maximal activity remaining); Epinephelus coioides [Liu 2011]
- 2 (30 min, 5°C, about 55% loss of maximal activity); Gadus morhua [Asgeirsson 1989]
- 2-10 (0°C, very stable); Streptomyces griseus [Olafson 1975]
- 2.3 (maximal sability); Bos taurus [Rick 1974]
- 3-13 (purified enzyme, completely stable at pH 7.0-12.0, profile, overview); Balistes capriscus [Jellouli 2009]
- 4 (30 min, 5°C, about 15% loss of maximal activity); Gadus morhua [Asgeirsson 1989]
- 4 (marked loss in stability below); Sardinops caeruleus [Castillo-Yanez 2005]
- 4 (purified enzyme, 53.55% of maximal activity remaining); Epinephelus coioides [Liu 2011]
- 4 (trypsin B shows no activity, while trypsin A retains about 50% of activity at pH 4); Thunnus albacares [Klomklao 2006b]
- 4-10 (at 20°C); Oncorhynchus tshawytscha [Kurtovic 2006]
- 5 (purified enzyme, unstable below); Oncorhynchus masou [Kanno 2009]
- 5 (unstable below); Sardinops melanostictus, Pleurogrammus azonus [Kishimura 2006]
- 5 (unstable below pH 5.0); Gadus chalcogrammus [Kishimura 2007]
- 5-10 (purified enzyme, unstable below, completely stable at pH 6.0-10.0 for 30 min); Eleginus gracilis [Fuchise 2009]
- 5-10 (purified enzyme, unstable below, completely stable at pH 7.0-10.0 for 30 min); Gadus macrocephalus [Fuchise 2009]
- 5-12 (purified enzyme, 1 h, extremely stable at pH 7.0-9.0, profile, overview); Mustelus mustelus [Bougatef 2010]
- 5-7 (5°C, highest stability); Gadus morhua [Asgeirsson 1989]
- 5.1-8.9 (isoform T1); Silurus glanis [Ulitina 2005]
- 5.2 (pH 5.2 prevents autocatalytic hydrolysis of trypsin); Bos taurus [Tubio 2009]
- 6 (the recombinant enzyme retains 25% of its maximum activity at pH 6.0); Sus scrofa [Kiser 2009]
- 6 (the recombinant enzyme retains 44% of its maximum activity at pH 6.0); Saccharopolyspora erythraea [Kiser 2009]
- 6-10 (1 h, purified enzyme, the enzyme maintains over 100% of its original activity between pH 7.0 and pH 10.0, and more than 60% of its activity at pH 11.0 and pH 12.0, unstable below pH 6.0, inactive at pH 4.0); Sepia officinalis [Balti 2009]
- 6-11; Thunnus tonggol, Thunnus albacares [Klomklao 2006a, Klomklao 2006b]
- 6-11 (purified enzyme, stable, unstable below); Albatrossia pectoralis [Klomklao 2009]
- 6-12 (completely stable at pH 7.0-9.0, 72% and 57% activity remaining at pH 11.0 and pH 12.0); Boops boops [Barkia 2009]
- 6-12 (purified trypsin isozymes A, B and C, completely stable at pH 8.0-10.0, 60% remaining activity at pH 12.0 and pH 7.0, 20% remaining activity at pH 6.0); Sardinella aurita [Ben Khaled 2011]
- 6-8 (purified enzyme, stable); Epinephelus coioides [Liu 2011]
- 6.2-8.9 (isoform T2); Silurus glanis [Ulitina 2005]
- 7-10 (purified enzyme, completely stable); Lutjanus vitta [Khantaphant 2010]
- 7-11 (purified native trypsin A and trypsin B, stable); Lateolabrax japonicus [Cai 2011]
- 7-12 (very unstable below pH 7); Sarda sarda [Klomklao 2007]
- 7-8; Sardinops caeruleus [Castillo-Yanez 2005]
- 7.2-9.9 (isoform T3); Silurus glanis [Ulitina 2005]
- 8-10 (enzyme maintains more than 50% of its activity for a period of 2 h of incubation in the pH range 8-10); Scomberomorus sierra [Valdez-Melchor 2013]

References:
[Rick 1974] Rick, W. Trypsin (1974), Methods Enzym. Anal. , 3rd Ed. (Bergmeyer, H. U. , ed. ), 1, 1052-1063.
[Asgeirsson 1989] Asgeirsson, B.; Fox, J.W.; Bjarnason, J.B. Purification and characterization of trypsin from the poikilotherm Gadus morhua (1989), Eur. J. Biochem., 180, 85-94.
[Olafson 1975] Olafson, R.W.; Smilie, L.B. Enzymic and physicochemical properties of Streptomyces griseus trypsin (1975), Biochemistry, 14, 1161-1167.
[Jeohn 1995] Jeohn, G.H.; Serizawa, S.; Iwamatsu, A.; Takahashi, K. Isolation and characterization of gastric trypsin from the microsomal fraction of porcine gastric antral mucosa (1995), J. Biol. Chem., 270, 14748-14755.
[Venkatesh 1998] Venkatesh, R.; Sundaram, P.V. Modulation of stability properties of bovine trypsin after in vitro structural changes with a variety of chemical modifiers (1998), Protein Eng., 11, 691-698.
[Kleine 1976] Kleine, R.; Spangenberg, P.; Flemming, C. Herstellung and einige Eigenschaften von immobilisiertem Trypsin des Flusskrebses Cambarus affinis say (1976), Hoppe-Seyler's Z. Physiol. Chem., 357, 629-639.
[Woodard 2003] Woodard, S.L.; Mayor, J.M.; Bailey, M.R.; Barker, D.K.; Love, R.T.; Lane, J.R.; Delaney, D.E.; McComas-Wagner, J.M.; Mallubhotla, H.D.; Hood, E.E.; Dangott, L.J.; Tichy, S.E.; Howard, J.A. Maize (Zea mays)-derived bovine trypsin: characterization of the first large-scale, commercial protein product from transgenic plants (2003), Biotechnol. Appl. Biochem., 38, 123-130.
[Kishimura 2002] Kishimura, H.; Hayashi, K. Isolation and characteristics of trypsin from pyloric ceca of the starfish Asterina pectinifera (2002), Comp. Biochem. Physiol. B, 132, 485-490.
[Volpicella 2003] Volpicella, M.; Ceci, L.R.; Cordewener, J.; America, T.; Gallerani, R.; Bode, W.; Jongsma, M.A.; Beekwilder, J. Properties of purified gut trypsin from Helicoverpa zea, adapted to proteinase inhibitors (2003), Eur. J. Biochem., 270, 10-19.
[Ahsan 2001] Ahsan, M.N.; Watabe, S. Kinetic and structural properties of two isoforms of trypsin isolated from the viscera of Japanese anchovy, Engraulis japonicus (2001), J. Protein Chem., 20, 49-58.
[Ladisch 1992] Ladisch, M.R.; Kohlmann, K.L. Recombinant human insulin (1992), Biotechnol. Prog., 8, 469-478.
[Ulitina 2005] Ulitina, N.N.; Khablyuk, V.V.; Proskuryakov, M.T. Purification and properties of serine proteinases from European catfish Silurus glanis L. pancreas (2005), Appl. Biochem. Microbiol., 41, 139-144.
[Sainz 2004] Sainz, J.C.; Garcia-Carreno, F.L.; Hernandez-Cortes, P. Penaeus vannamei isotrypsins: purification and characterization (2004), Comp. Biochem. Physiol. B, 138B, 155-162.
[Castillo-Yanez 2005] Castillo-Yanez, F.J.; Pacheco-Aguilar, R.; Garcia-Carreno, F.L.; Navarrete-Del Toro, M.d. Isolation and characterization of trypsin from pyloric caeca of Monterey sardine Sardinops sagax caerulea (2005), Comp. Biochem. Physiol. B, 140B, 91-98.
[Kurtovic 2006] Kurtovic, I.; Marshall, S.N.; Simpson, B.K. Isolation and characterization of a trypsin fraction from the pyloric ceca of chinook salmon (Oncorhynchus tshawytscha) (2006), Comp. Biochem. Physiol. B, 143, 432-440.
[von Elert 2004] von Elert, E.; Agrawal, M.K.; Gebauer, C.; Jaensch, H.; Bauer, U.; Zitt, A. Protease activity in gut of Daphnia magna: evidence for trypsin and chymotrypsin enzymes (2004), Comp. Biochem. Physiol. B Biochem. Mol. Biol., 137, 287-296.
[Kishimura 2006] Kishimura, H.; Hayashi, K.; Miyashita, Y.; Nonami, Y. Characteristics of trypsins from the viscera of true sardine (Sardinops melanostictus) and the pyloric ceca of arabesque greenling (Pleuroprammus azonus) (2006), Food Chem., 97, 65-70.
[Klomklao 2006a] Klomklao, S.; Benjakul, S.; Visessanguan, W.; Kishimura, H.; Simpson, B.K. Purification and characterization of trypsin from the spleen of Tongol tuna (Thunnus tonggol) (2006), J. Agric. Food Chem., 54, 5617-5622.
[Stosova 2008] Stosova, T.; Sebela, M.; Rehulka, P.; Sedo, O.; Havlis, J.; Zdrahal, Z. Evaluation of the possible proteomic application of trypsin from Streptomyces griseus (2008), Anal. Biochem., 376, 94-102.
[Magalhaes 2007] Magalhaes, C.P.; Fragoso, R.R.; Souza, D.S.; Barbosa, A.E.; Silva, C.P.; Finardi-Filho, F.; da Silva, M.C.; Rocha, T.L.; Franco, O.L.; Grossi-de-Sa, M.F. Molecular and structural characterization of a trypsin highly expressed in larval stage of Zabrotes subfasciatus (2007), Arch. Insect Biochem. Physiol., 66, 169-182.
[Toyota 2007] Toyota, E.; Iyaguchi, D.; Sekizaki, H.; Itoh, K.; Tanizawa, K. Kinetic properties of three isoforms of trypsin isolated from the pyloric caeca of chum salmon (Oncorhynchus keta) (2007), Biol. Pharm. Bull., 30, 1648-1652.
[Wu 2008] Wu, Z.; Jiang, G.; Xiang, P.; Yang, D.; Wang, N. Purification and characterization of trypsin-like enzymes from North Pacific krill (Euphausia pacifica) (2008), Biotechnol. Lett., 30, 67-72.
[Klomklao 2006b] Klomklao, S.; Benjakul, S.; Visessanguan, W.; Kishimura, H.; Simpson, B.K.; Saeki, H. Trypsins from yellowfin tuna (Thunnus albacores) spleen: purification and characterization (2006), Comp. Biochem. Physiol. B Biochem. Mol. Biol., 144, 47-56.
[Kishimura 2007] Kishimura, H.; Klomklao, S.; Benjakul, S.; Chun, B. Characteristics of trypsin from the pyloric ceca of walleye pollock (Theragra chalcogramma) (2007), Food Chem., 106, 194-199.
[Lopes 2006] Lopes, A.R.; Juliano, M.A.; Marana, S.R.; Juliano, L.; Terra, W.R. Substrate specificity of insect trypsins and the role of their subsites in catalysis (2006), Insect Biochem. Mol. Biol., 36, 130-140.
[Klomklao 2007] Klomklao, S.; Benjakul, S.; Visessanguan, W.; Kishimura, H.; Simpson, B.K. 29 kDa trypsin from the pyloric ceca of Atlantic bonito (Sarda sarda): recovery and characterization (2007), J. Agric. Food Chem., 55, 4548-4553.
[Krenkova 2009] Krenkova, J.; Lacher, N.A.; Svec, F. Highly efficient enzyme reactors containing trypsin and endoproteinase LysC immobilized on porous polymer monolith coupled to MS suitable for analysis of antibodies (2009), Anal. Chem., 81, 2004-2012.
[Hehemann 2008] Hehemann, J.H.; Redecke, L.; Murugaiyan, J.; von Bergen, M.; Betzel, C.; Saborowski, R. Autoproteolytic stability of a trypsin from the marine crab Cancer pagurus (2008), Biochem. Biophys. Res. Commun., 370, 566-571.
[Chen 2009] Chen, N.; Zou, J.; Wang, S.; Ye, Y.; Huang, Y.; Gadda, G.; Yang, J.J. Designing protease sensors for real-time imaging of trypsin activation in pancreatic cancer cells (2009), Biochemistry, 48, 3519-3526.
[Tubio 2009] Tubio, G.; Pico, G.A.; Nerli, B.B. Extraction of trypsin from bovine pancreas by applying polyethyleneglycol/sodium citrate aqueous two-phase systems (2009), J. Chromatogr. B, 877, 115-120.
[Muhlia-Almazan 2008] Muhlia-Almazan, A.; Sanchez-Paz, A.; Garcia-Carreno, F.L. Invertebrate trypsins: a review (2008), J. Comp. Physiol. B, 178, 655-672.
[Kiser 2009] Kiser, J.Z.; Post, M.; Wang, B.; Miyagi, M. Streptomyces erythraeus trypsin for proteomics applications (2009), J. Proteome Res., 8, 1810-1817.
[Macedo 2010] Macedo, M.L.; Durigan, R.A.; da Silva, D.S.; Marangoni, S.; Freire, M.G.; Parra, J.R. Adenanthera pavonina trypsin inhibitor retard growth of Anagasta kuehniella (Lepidoptera: Pyralidae) (2010), Arch. Insect Biochem. Physiol., 73, 213-231.
[Marcuschi 2010] Marcuschi, M.; Esposito, T.S.; Machado, M.F.; Hirata, I.Y.; Machado, M.F.; Silva, M.V.; Carvalho, L.B.; Oliveira, V.; Bezerra, R.S. Purification, characterization and substrate specificity of a trypsin from the Amazonian fish tambaqui (Colossoma macropomum) (2010), Biochem. Biophys. Res. Commun., 396, 667-673.
[Fang 2010a] Fang, E.F.; Wong, J.H.; Bah, C.S.; Lin, P.; Tsao, S.W.; Ng, T.B. Bauhinia variegata var. variegata trypsin inhibitor: from isolation to potential medicinal applications (2010), Biochem. Biophys. Res. Commun., 396, 806-811.
[Wu 2010] Wu, P.; Weisell, J.; Pakkala, M.; Peraekylae, M.; Zhu, L.; Koistinen, R.; Koivunen, E.; Stenman, U.H.; Naervaenen, A.; Koistinen, H. Identification of novel peptide inhibitors for human trypsins (2010), Biol. Chem., 391, 283-293.
[Noguchi 2009] Noguchi, H.; Ueda, M.; Hayashi, S.; Kobayashi, N.; Okitsu, T.; Iwanaga, Y.; Nagata, H.; Liu, X.; Kamiya, H.; Levy, M.F.; Matsumoto, S. Comparison of trypsin inhibitors in preservation solution for islet isolation (2009), Cell Transplant., 18, 541-547.
[Silva 2010] Silva, L.B.; Reis, A.P.; Pereira, E.J.; Oliveira, M.G.; Guedes, R.N. Partial purification and characterization of trypsin-like proteinases from insecticide-resistant and -susceptible strains of the maize weevil, Sitophilus zeamais (2010), Comp. Biochem. Physiol. B, 155, 12-19.
[Stefansson 2010] Stefansson, B.; Helgadottir, L.; Olafsdottir, S.; Gudmundsdottir, A.; Bjarnason, J.B. Characterization of cold-adapted Atlantic cod (Gadus morhua) trypsin I--kinetic parameters, autolysis and thermal stability (2010), Comp. Biochem. Physiol. B, 155, 186-194.
[Qi 2010] Qi, R.F.; Liu, Z.X.; Xu, S.Q.; Zhang, L.; Shao, X.X.; Chi, C.W. Small peptides derived from the Lys active fragment of the mung bean trypsin inhibitor are fully active against trypsin (2010), FEBS J., 277, 224-232.
[Kanno 2009] Kanno, G.; Yamaguchi, T.; Kishimura, H.; Yamaha, E.; Saeki, H. Purification and characteristics of trypsin from masu salmon (Oncorhynchus masou) cultured in fresh-water (2009), Fish Physiol. Biochem., 36, 637-645.
[Barkia 2009] Barkia, A.; Bougatef, A.; Nasri, R.; Fetoui, E.; Balti, R.; Nasri, M. Trypsin from the viscera of Bogue (Boops boops): isolation and characterisation (2009), Fish Physiol. Biochem., 36, 893-902.
[Kamaci 2010] Kamaci, H.O.; Suzer, C.; Coban, D.; Saka, S.; Firat, K. Organogenesis of exocrine pancreas in sharpsnout sea bream (Diplodus puntazzo) larvae: characterization of trypsin expression (2010), Fish Physiol. Biochem., 36, 993-1000.
[Balti 2009] Balti, R.; Barkia, A.; Bougatef, A.; Ktari, N.; Nasri, M. A heat-stable trypsin from the hepatopancreas of the cuttlefish (Sepia officinalis): Purification and characterisation (2009), Food Chem., 113, 146-154.
[Fuchise 2009] Fuchise, T.; Kishimura, H.; Sekizaki, H.; Nonami, Y.; Kanno, G.; Klomklao, S.; Benjakul, S.; Chun, B. Purification and characteristics of trypsins from cold-zone fish, Pacific cod (Gadus macrocephalus) and saffron cod (Eleginus gracilis) (2009), Food Chem., 116, 611-616.
[Jellouli 2009] Jellouli, K.; Bougatef, A.; Daassi, D.; Balti, R.; Barkia, A.; Nasri, M. New alkaline trypsin from the intestine of Grey triggerfish (Balistes capriscus) with high activity at low temperature: purification and characterisation (2009), Food Chem., 116, 644-650.
[Guerrero-Beltran 2009] Guerrero-Beltran, J.; Estrada-Giron, Y.; Swanson, B.; Barbosa-Canovas, G. Pressure and temperature combination for inactivation of soymilk trypsin inhibitors (2009), Food Chem., 116, 676-679.
[Khantaphant 2010] Khantaphant, S.; Benjakul, S. Purification and characterization of trypsin from the pyloric caeca of brownstripe red snapper (Lutjanus vitta) (2010), Food Chem., 120, 658-664.
[Klomklao 2009] Klomklao, S.; Kishimura, H.; Benjakul, S. Trypsin from the pyloric ceca of pectoral rattail (Coryphaenoides pectoralis): purification and characterization (2009), J. Agric. Food Chem., 57, 7097-7103.
[Bougatef 2010] Bougatef, A.; Balti, R.; Nasri, R.; Jellouli, K.; Souissi, N.; Nasri, M. Biochemical properties of anionic trypsin acting at high concentration of NaCl purified from the intestine of a carnivorous fish: smooth hound (Mustelus mustelus) (2010), J. Agric. Food Chem., 58, 5763-5769.
[Torbica 2010] Torbica, A.M.; Z?ivancev, D.R.; Nikolic, Z.T.; Dordevic, V.B.; Nikolovski, B.G. Advantages of the lab-on-a-chip method in the determination of the Kunitz trypsin inhibitor in soybean varieties (2010), J. Agric. Food Chem., 58, 7980-7985.
[Fang 2010b] Fang, E.F.; Wong, J.H.; Ng, T.B. Thermostable Kunitz trypsin inhibitor with cytokine inducing, antitumor and HIV-1 reverse transcriptase inhibitory activities from Korean large black soybeans (2010), J. Biosci. Bioeng., 109, 211-217.
[Pereira 2009] Pereira, H.J.; Salgado, M.C.; Oliveira, E.B. Immobilized analogues of sunflower trypsin inhibitor-1 constitute a versatile group of affinity sorbents for selective isolation of serine proteases (2009), J. Chromatogr. B, 877, 2039-2044.
[Hashemi 2010] Hashemi, M.; Mehrabifar, H.; Daliri, M.; Ghavami, S. Adenosine deaminase activity, trypsin inhibitory capacity and total antioxidant capacity in psoriasis (2010), J. Eur. Acad. Dermatol. Venereol., 24, 329-334.
[Wati 2010] Wati, R.K.; Theppakorn, T.; Benjakul, S.; Rawdkuen, S. Trypsin inhibitor from 3 legume seeds: fractionation and proteolytic inhibition study (2010), J. Food Sci., 75, C223-C228.
[Avanzo 2009] Avanzo, P.; Sabotic, J.; Anzlovar, S.; Popovic, T.; Leonardi, A.; Pain, R.H.; Kos, J.; Brzin, J. Trypsin-specific inhibitors from the basidiomycete Clitocybe nebularis with regulatory and defensive functions (2009), Microbiology, 155, 3971-3981.
[SantAnna 2009] SantAnna, M.; Diaz-Albiter, H.; Mubaraki, M.; Dillon, R.; Bates, P. Inhibition of trypsin expression in Lutzomyia longipalpis using RNAi enhances the survival of Leishmania (2009), Parasit. Vectors, 2, 62.
[Prasad 2010] Prasad, E.R.; Dutta-Gupta, A.; Padmasree, K. Purification and characterization of a Bowman-Birk proteinase inhibitor from the seeds of black gram (Vigna mungo) (2010), Phytochemistry, 71, 363-372.
[Kim 2010] Kim, D.S.; Lee, K.J.; Kim, J.B.; Kim, S.H.; Song, J.Y.; Seo, Y.W.; Lee, B.M.; Kang, S.Y. Identification of Kunitz trypsin inhibitor mutations using SNAP markers in soybean mutant lines (2010), Theor. Appl. Genet., 121, 751-760.
[Uesugi 2011] Uesugi, Y.; Usuki, H.; Arima, J.; Iwabuchi, M.; Hatanaka, T. Molecular dissection of Streptomyces trypsin on substrate recognition (2011), Biochim. Biophys. Acta, 1814, 1295-1304.
[Fuchise 2010] Fuchise, T.; Kishimura, H.; Yang, Z.H.; Kojoma, M.; Toyota, E.; Sekizaki, H. Atlantic cod trypsin-catalyzed peptide synthesis with inverse substrates as acyl donor components (2010), Chem. Pharm. Bull., 58, 484-487.
[Cai 2011] Cai, Q.F.; Jiang, Y.K.; Zhou, L.G.; Sun, L.C.; Liu, G.M.; Osatomi, K.; Cao, M.J. Biochemical characterization of trypsins from the hepatopancreas of Japanese sea bass (Lateolabrax japonicus) (2011), Comp. Biochem. Physiol. B, 159, 183-189.
[Galaviz 2012] Galaviz, M.A.; Garcia-Ortega, A.; Gisbert, E.; Lopez, L.M.; Gasca, A.G. Expression and activity of trypsin and pepsin during larval development of the spotted rose snapper Lutjanus guttatus (2012), Comp. Biochem. Physiol. B, 161, 9-16.
[Kanno 2011b] Kanno, G.; Kishimura, H.; Yamamoto, J.; Ando, S.; Shimizu, T.; Benjakul, S.; Klomklao, S.; Nalinanon, S.; Chun, B.; Saeki, H. Cold-adapted structural properties of trypsins from walleye pollock (Theragra chalcogramma) and Arctic cod (Boreogadus saida) (2011), Eur. Food Res. Technol., 233, 963-972.
[Ben Khaled 2011] Ben Khaled, H.; Jellouli, K.; Souissi, N.; Ghorbel, S.; Barkia, A.; Nasri, M. Purification and characterization of three trypsin isoforms from viscera of sardinelle (Sardinella aurita) (2011), Fish Physiol. Biochem., 37, 123-133.
[Liu 2011] Liu, C.H.; Shiu, Y.L.; Hsu, J.L. Purification and characterization of trypsin from the pyloric ceca of orange-spotted grouper, Epinephelus coioides (2011), Fish Physiol. Biochem., 38, 837-848.
[De 2010] De, D.; Chakraborty, P.D.; Bhattacharyya, D. Regulation of trypsin activity by peptide fraction of an aqueous extract of human placenta used as wound healer (2010), J. Cell. Physiol., 226, 2033-2040.
[Zhou 2012] Zhou, L.; Ruan, M.; Cai, Q.; Liu, G.; Sun, L.; Su, W.; Cao, M. Purification, characterization and cDNA cloning of a trypsin from the hepatopancreas of snakehead (Channa argus) (2012), Comp. Biochem. Physiol. B, 161, 247-254.
[Unajak 2012] Unajak, S.; Meesawat, P.; Paemanee, A.; Areechon, N.; Engkagul, A.; Kovitvadhi, U.; Kovitvadhi, S.; Rungruangsak-Torrissen, K.; Choowongkomon, K. Characterisation of thermostable trypsin and determination of trypsin isozymes from intestine of Nile tilapia (Oreochromis niloticus L.) (2012), Food Chem., 134, 1533-1541.
[Villalba-Villalba 2013] Villalba-Villalba, A.G.; Ramirez-Suarez, J.C.; Valenzuela-Soto, E.M.; Sanchez, G.G.; Ruiz, G.C.; Pacheco-Aguilar, R. Trypsin from viscera of vermiculated sailfin catfish, Pterygoplichthys disjunctivus, Weber, 1991: its purification and characterization (2013), Food Chem., 141, 940-945.
[Khangembam 2015] Khangembam, B.K.; Chakrabarti, R. Trypsin from the digestive system of carp Cirrhinus mrigala: purification, characterization and its potential application (2015), Food Chem., 175, 386-394.
[Lacerda 2014] Lacerda, C.D.; Teixeira, A.E.; de Oliveira, J.S.; Silva, S.F.; Vasconcelos, A.V.; Gouveia, D.G.; da Silva, A.R.; Santoro, M.M.; dos Mares-Guia, M.L.; Santos, A.M. Gamma trypsin: purification and physicochemical characterization of a novel bovine trypsin isoform (2014), Int. J. Biol. Macromol., 70, 179-186.
[Valdez-Melchor 2013] Valdez-Melchor, R.; Ezquerra-Brauer, J.; Cinco-Moroyoqui, F.; Castillo-Yanez, F.; Cardenas-Lopez, J. Purification and partial characterization of trypsin from the viscera of tropical sierra (Scomberomorus Sierra) from the Gulf of California (2013), J. Food Biochem., 37, 694-701.